Organism: Homo sapiens
Source: CORUM
Cell line: human epithelial colorectal adenocarcinoma Caco-2/15 cells
Purification: coimmunoprecipitation
Reference: PMID 21836065

Subunits (4):
- SEC23A (SEC23 homolog A, COPII component): Protein transport protein Sec23A
- SCAP (SREBF chaperone): Sterol regulatory element-binding protein cleavage-activating protein
- SREBF1 (sterol regulatory element binding transcription factor 1): Sterol regulatory element-binding protein 1
- SEC24B (SEC24 homolog B, COPII component): Protein transport protein Sec24B

Complex: SEC23-SEC24-SCAP-SREBP1c complex
Coimmunoprecipitation studies in microsomes isolated from Caco-2/15 cells with Sar1b overexpression documented a pronounced interaction of Sec23/Sec24 with sterol regulatory element binding protein (SREBP) cleavage-activating protein and SREBP-1c, thereby permitting the transfer of the transcription factor SREBP-1c to the nucleus for the activation of genes involved in lipid metabolism. Since the authors did not specify SEC24 (a,b,c,or d), we used the longest isoform SEC24B. Alternative promoter usage and splicing of gene SREBF1 result in several transcript variants, including SREBP-1c (mentioned in this paper).
Synonyms: (Sec23/24 adapter)-(SCAP/SREBP1c) complex
Functions: endoplasmic reticulum; lipid metabolic process; COPII vesicle coating; nuclear transport; COPII receptor activity
